Organism: Mycobacterium sp. (strain MCS)

Sub-pathway: 5-amino-1-(5-phospho-D-ribosyl)imidazole-4-carboxamide from 5-amino-1-(5-phospho-D-ribosyl)imidazole-4-carboxylate
Step 1 of 2: Phosphoribosylaminoimidazole-succinocarboxamide synthase, gene purC (Mmcs_4560), UniProt Q1B370, EC 6.3.2.6
  5-amino-1-(5-phospho-D-ribosyl)imidazole-4-carboxylate + L-aspartate + ATP = (2S)-2-[5-amino-1-(5-phospho-beta-D-ribosyl)imidazole-4-carboxamido]succinate + ADP + phosphate + 2 H(+) [RHEA:22628]
  Evidence for the pathway: by sequence model

Sub-pathway: 5-formamido-1-(5-phospho-D-ribosyl)imidazole-4-carboxamide from 5-amino-1-(5-phospho-D-ribosyl)imidazole-4-carboxamide (10-formyl THF route)
Step 1 of 1: Bifunctional purine biosynthesis protein PurH, gene purH (Mmcs_4319), UniProt Q1B3W0, EC 2.1.2.3, 3.5.4.10
  (6R)-10-formyltetrahydrofolate + 5-amino-1-(5-phospho-beta-D-ribosyl)imidazole-4-carboxamide = 5-formamido-1-(5-phospho-D-ribosyl)imidazole-4-carboxamide + (6S)-5,6,7,8-tetrahydrofolate [RHEA:22192]
  IMP + H2O = 5-formamido-1-(5-phospho-D-ribosyl)imidazole-4-carboxamide [RHEA:18445]
  Evidence for the pathway: by sequence model

Sub-pathway: IMP from 5-formamido-1-(5-phospho-D-ribosyl)imidazole-4-carboxamide
Step 1 of 1: Bifunctional purine biosynthesis protein PurH, gene purH (Mmcs_4319), UniProt Q1B3W0, EC 2.1.2.3, 3.5.4.10
  (6R)-10-formyltetrahydrofolate + 5-amino-1-(5-phospho-beta-D-ribosyl)imidazole-4-carboxamide = 5-formamido-1-(5-phospho-D-ribosyl)imidazole-4-carboxamide + (6S)-5,6,7,8-tetrahydrofolate [RHEA:22192]
  IMP + H2O = 5-formamido-1-(5-phospho-D-ribosyl)imidazole-4-carboxamide [RHEA:18445]
  Evidence for the pathway: by sequence model

Pathway: IMP biosynthesis via de novo pathway (purine metabolism) in Mycobacterium sp. (strain MCS).
